Action of estrogen on osteoblasts and osteoclasts
Skeletal Manifestations of Treatment of Breast Cancer. Palak Choksi, et al. Curr Osteoporos Rep. ;11(4):319-328. PMC3949606, Fig. 1

Action of estrogen on osteoblasts and osteoclasts. The principal activator of osteoclast-mediated bone resorption is the ligand of the receptor associated with nuclear factor kappa-B (RANK-L), which is expressed on the surface of osteoblasts []. Binding of RANKL to the RANK receptor on osteoclasts stimulates osteoclast differentiation []. Osteoprotegerin (OPG) is an endogenous inhibitor of the RANK/RANKL pathway and is secreted by osteoblasts. OPG binds to RANKL preventing its attachment to the RANK receptors. The presence of estrogen decreases the expression of RANKL on osteoblast cells, as well as increases the expression of OPG, allowing increased neutralization of RANKL, and stimulates apoptosis of osteoclasts []

Automatic matches of the figure's words to Homo sapiens gene names (unchecked): TNFRSF11A, TNFSF11, TNFRSF11B
